Organism: Homo sapiens
Assembly: Hetero-57 mer

Components:
- precursor messenger RNA (CHEBI:139356), 2 copies
- the complex Exon junction core complex, MAGOH variant (CPX-1941), 1 copy
- PLRG1 (Pleiotropic regulator 1, UniProt O43660), 1 copy
- AQR (RNA helicase aquarius, UniProt O60306), 1 copy
- CDC40 (Pre-mRNA-processing factor 17, UniProt O60508), 1 copy
- SNRNP200 (U5 small nuclear ribonucleoprotein 200 kDa helicase, UniProt O75643), 1 copy
- BCAS2 (Pre-mRNA-splicing factor SPF27, UniProt O75934), 1 copy
- SYF2 (Pre-mRNA-splicing factor SYF2, UniProt O95926), 1 copy
- SNRPB2 (U2 small nuclear ribonucleoprotein B'', UniProt P08579), 1 copy
- SNRPA1 (U2 small nuclear ribonucleoprotein A', UniProt P09661), 1 copy
- SNRPB (Small nuclear ribonucleoprotein-associated proteins B and B', UniProt P14678), 2 copies
- BUD31 (Protein BUD31 homolog, UniProt P41223), 1 copy
- SNRPE (Small nuclear ribonucleoprotein E, UniProt P62304), 2 copies
- SNRPF (Small nuclear ribonucleoprotein F, UniProt P62306), 2 copies
- SNRPG (Small nuclear ribonucleoprotein G, UniProt P62308), 2 copies
- SNRPD1 (Small nuclear ribonucleoprotein Sm D1, UniProt P62314), 2 copies
- SNRPD2 (Small nuclear ribonucleoprotein Sm D2, UniProt P62316), 2 copies
- SNRPD3 (Small nuclear ribonucleoprotein Sm D3, UniProt P62318), 2 copies
- SNW1 (SNW domain-containing protein 1, UniProt Q13573), 1 copy
- FRG1 (Protein FRG1, UniProt Q14331), 1 copy
- EFTUD2 (116 kDa U5 small nuclear ribonucleoprotein component, UniProt Q15029), 1 copy
- PRPF8 (Pre-mRNA-processing-splicing factor 8, UniProt Q6P2Q9), 1 copy
- CIRSR (Corepressor of RBPJ and splicing regulator, UniProt Q86X95), 1 copy
- DHX38 (Pre-mRNA-splicing factor ATP-dependent RNA helicase PRP16, UniProt Q92620), 1 copy
- PPWD1 (Peptidylprolyl isomerase domain and WD repeat-containing protein 1, UniProt Q96BP3), 1 copy
- SNRNP40 (U5 small nuclear ribonucleoprotein 40 kDa protein, UniProt Q96DI7), 1 copy
- CDC5L (Cell division cycle 5-like protein, UniProt Q99459), 1 copy
- YJU2 (Splicing factor YJU2, UniProt Q9BW85), 1 copy
- CRNKL1 (Crooked neck-like protein 1, UniProt Q9BZJ0), 1 copy
- CWC22 (Pre-mRNA-splicing factor CWC22 homolog, UniProt Q9HCG8), 1 copy
- XAB2 (Pre-mRNA-splicing factor SYF1, UniProt Q9HCS7), 1 copy
- RBM22 (Pre-mRNA-splicing factor RBM22, UniProt Q9NW64), 1 copy
- WDR70 (WD repeat-containing protein 70, UniProt Q9NW82), 1 copy
- CWC25 (Pre-mRNA-splicing factor CWC25 homolog, UniProt Q9NXE8), 1 copy
- CWC15 (Spliceosome-associated protein CWC15 homolog, UniProt Q9P013), 1 copy
- ISY1 (Pre-mRNA-splicing factor ISY1 homolog, UniProt Q9ULR0), 1 copy
- PRPF19 (Pre-mRNA-processing factor 19, UniProt Q9UMS4), 4 copies
- PPIE (Peptidyl-prolyl cis-trans isomerase E, UniProt Q9UNP9), 1 copy
- SRRM2 (Serine/arginine repetitive matrix protein 2, UniProt Q9UQ35), 1 copy
- PPIL1 (Peptidyl-prolyl cis-trans isomerase-like 1, UniProt Q9Y3C6), 1 copy
- RNA URS00006767A8_9606, 1 copy
- RNA URS00006A1489_9606, 1 copy
- RNA URS000075BAAE_9606, 1 copy

All protein subunits: AQR, BCAS2, BUD31, CASC3, CDC40, CDC5L, CIRSR, CRNKL1, CWC15, CWC22, CWC25, DHX38, EFTUD2, EIF4A3, FRG1, ISY1, MAGOH, PLRG1, PPIE, PPIL1, PPWD1, PRPF19, PRPF8, RBM22, RBM8A, SNRNP200, SNRNP40, SNRPA1, SNRPB, SNRPB2, SNRPD1, SNRPD2, SNRPD3, SNRPE, SNRPF, SNRPG, SNW1, SRRM2, SYF2, WDR70, XAB2, YJU2
EC: 5.2.1.8, 3.6.4.13
Rhea reactions: RHEA:16237, RHEA:13065
PDB structures: 6ZYM, 8I0W
EMDB maps: EMD-11569
Evidence: physical interaction evidence used in manual assertion (ECO:0000353); emdb:EMD-35113
References: PMID 29361316, PMID 29360106, PMID 39068178, PMID 30315277, PMID 36526860, PMID 31476650, PMID 38658629, PMID 35705093

Complex: Major Spliceosomal C complex
Complex Portal accession: CPX-26463
Also called: Catalytic step I complex

The spliceosome executes pre-mRNA splicing through a highly dynamic series of compositional and conformational transitions encompassing assembly, activation, catalysis and disassembly of a highly dynamic structure, involving the binding and release of the small nuclear RNAs (snRNA) and protein factors which remove intronic sequence from pre-mRNA. Spliceosome stages are characterized as E, A, B and remodelling of the pre-catalytic spliceosome B complex into the activated spliceosome B-act and subsequently, the catalytically activated spliceosome C* complex to carry out two RNA-catalysed transesterification reactions that lead to intron removal and splicing together of the flanking 5' and 3'-exons. The B-act to C (this complex) transitions involve extensive re-shuffling of spliceosome components; the B-act to C transition, propelled by the ATPase helicases is less dramatic compared to the B to B-act transition but involves a flux of considerably more proteins than the C to C* and P (post-catalytic spliceosome) to ILS (intron lariat spliceosome) transitions, which is driven by the ATPase/helicases DHX38 and DHX8, respectively.

Properties: DHX16 (O60231) remodels the B-act-IV complex (CPX-26454) into the post-B-act (CPX-26458) complex where branching occurs to produce the C complex (this complex). Splicing factors CWC25 and YJU2 stabilize the RNA elements in the splicing active site in the C spliceosome. The overall conformation of the splicing active site is also stabilized by additional splicing factors, CIR1, FRG1, PPWD1 and WDR70. Transition from the C to Pre-C*-I complex (CPX-26465) is triggered by the helicase DHX38, leading to the dissociation with the step I splicing factors, and recruitment of the step II splicing factor FAM192A (Q9GZU8) and the helicase DHX8 (Q14562).

Gene Ontology: mRNA splicing, via spliceosome (GO:0000398); U2-type catalytic step 1 spliceosome (GO:0071006); spliceosomal complex (GO:0005681)